Category: Endoplasmic reticulum;Nucleoli
Organism: Homo sapiens
Source: HPA subcellular, additional location

Members (3):
RBMX2, REXO5, RPS11